O-Acetyl-L-homoserine (cpd00790) in ModelSEED biochemistry

formula C6H11NO4, charge 0, mass 161.0; SMILES CC(=O)OCC[C@H]([NH3+])C(=O)[O-]; InChIKey FCXZBWSIAGGPCB-YFKPBYRVSA-N

Synonyms: (2S)-4-acetoxy-2-ammoniobutanoate; (2S)-4-acetoxy-2-azaniumylbutanoate; O-acetylhomoserine; O-Acetylhomoserine; acetylhomoserine

KEGG C01077, C05700; MetaCyc CPD-667; ChEBI 57716; BiGG achms

Formed in:
- Acetyl-CoA + L-Homoserine => CoA + O-Acetyl-L-homoserine (rxn01303, EC 2.3.1.31)
- O-Acetyl-L-homoserine [inside] <=> O-Acetyl-L-homoserine [outside] (rxn33254)
Consumed in:
- MTTL + O-Acetyl-L-homoserine => Acetate + L-Methionine + H+ (rxn00453, EC 2.5.1.49, 4.2.99.10)
- H2S + O-Acetyl-L-homoserine => Acetate + Homocysteine (rxn00952, EC 2.5.1.49, 4.2.99.10)
- L-Cysteine + O-Acetyl-L-homoserine => Acetate + H+ + Cystathionine (rxn02302, EC 2.5.1.48)
- H2S2O3 + O-Acetyl-L-homoserine + trdrd <=> Acetate + H+ + Sulfite + Homocysteine + trdox (rxn06078)
- Glycine + H+ + L-Cysteine + ribose-5-phosphate + O-Acetyl-L-homoserine => 3 H2O + CO2 + NH3 + Pyruvate + Acetate + GABA + 4-Methyl-5--2-phosphoethyl-thiazole (rxn09630)
- Glycine + H+ + L-Cysteine + D-Xylulose5-phosphate + O-Acetyl-L-homoserine => 3 H2O + CO2 + NH3 + Pyruvate + Acetate + GABA + 4-Methyl-5--2-phosphoethyl-thiazole (rxn09631)
- L-Cysteine + O-Acetyl-L-homoserine => Acetate + H+ + L-Cystathionine (rxn28338)
- O-Acetyl-L-homoserine + Selenocysteine => Acetate + H+ + Selenocystathionine (rxn31265, EC 1.1.1.124, 1.1.1.138)
- H2S + O-Acetyl-L-homoserine => Acetate + Homocysteine (rxn33980, EC 2.5.1.49)
- O-Acetyl-L-homoserine + Selenocysteine <=> Acetate + Selenocystathionine (rxn35477)
- O-Acetyl-L-homoserine + 2-amino-1,3-propanediol <=> Acetate + H+ + (2S)-2-amino-4-[(2R)-2-amino-3-hydroxypropoxy]butanoate (rxn43976, EC 2.5.1.M12)